Pathway: CTP biosynthesis via de novo pathway
Organism: Streptococcus pneumoniae serotype 2 (strain D39 / NCTC 7466)

Class: Pyrimidine metabolism

Sub-pathway: UDP from UMP (UMPK route)
Step 1 of 1: Uridylate kinase, gene pyrH (SPD_0834), UniProt Q04KY1, EC 2.7.4.22
  UMP + ATP = UDP + ADP [RHEA:24400]
  Regulation: Allosterically activated by GTP. Inhibited by UTP.
  Location: Cytoplasm
  Evidence for the pathway: by sequence model
